Phosphorylase-b (cpd27868) in ModelSEED biochemistry

Synonyms: a phosphorylase b

MetaCyc Phosphorylase-b

Formed in:
- 4 H2O + Phosphorylase-a <=> 4 Phosphate + Phosphorylase-b (rxn20593, EC 3.1.3.17)
Consumed in:
- 2 ATP + Phosphorylase-b <=> 2 ADP + Phosphorylase-a (rxn17686, EC 2.7.11.19)